Operon: kdpDE
Species: Escherichia coli K-12 MG1655
Database: RegulonDB 14.5
Location: 721056-724414, reverse strand
Promoter sequences: the transcription start is the capital letter

Genes in order:
1. kdpD (b0695): sensor histidine kinase KdpD
2. kdpE (b0694): DNA-binding transcriptional dual regulator KdpE

Transcription units:
- kdpD, kdpE. Strong evidence, PMID 1532387.
